A compound

Properties:
- Formula: C17H24O5
- Exact mass: 308.1624
- Mol weight: 308.37

Classification:
- Phytochemical compounds > Terpenoids > Sesquiterpenoids (C15) > Others

Name of this compound: Cinnamodial
KEGG compound C09638

Cross-references:
- CAS: 23599-45-3
- PubChem: 11828
- KNApSAcK: C00003117
- NIKKAJI: J16.588C
